Respiratory electron transport

Organism: Homo sapiens
Source: Reactome R-HSA-611105; GO: respiratory electron transport chain (GO:0022904)

Mitochondria are often described as the "powerhouse" of a cell as it is here that energy is largely released from the oxidation of food. Reducing equivalents generated from beta-oxidation of fatty acids and from the Krebs cycle enter the electron transport chain (also called the respiratory chain). During a series of redox reactions, electrons travel down the chain releasing their energy in controlled steps. These reactions drive the active transport of protons from the mitochondrial matrix , through the inner membrane to the intermembrane space. The respiratory chain consists of five main types of carrier; flavins, iron-sulfur centres, quinones, cytochromes (heme proteins) and copper. The two main reducing equivalents entering the respiratory chain are NADH and FADH2. NADH is linked through the NADH-specific dehydrogenase whereas FADH2 is reoxidised within succinate dehydrogenase and a ubiquinone reductase of the fatty acid oxidation pathway. Oxygen is the final acceptor of electrons and with protons, is converted to form water, the end product of aerobic cellular respiration. A proton electrochemical gradient (often called protonmotive force) is established across the inner membrane, with positive charge in the intermembrane space relative to the matrix. Protons driven by the proton-motive force, can enter ATP synthase thus returning to the mitochondrial matrix. ATP synthases use this exergonic flow to form ATP in the matrix, a process called chemiosmotic coupling. A by-product of this process is heat generation.
An antiport, ATP-ADP translocase, preferentially exports ATP from the matrix thereby maintaining a high ADP:ATP ratio in the matrix. The tight coupling of electron flow to ATP synthesis means oxygen consumption is dependent on ADP availability (termed respiratory control). High ADP (low ATP) increases electron flow thereby increasing oxygen consumption and low ADP (high ATP) decreases electron flow and thereby decreases oxygen consumption. There are many inhibitors of mitochondrial ATP synthesis. Most act by either blocking the flow of electrons (eg cyanide, carbon monoxide, rotenone) or uncoupling electron flow from ATP synthesis (eg dinitrophenol). Thermogenin is a natural protein found in brown fat. Newborn babies have a large amount of brown fat and the heat generated by thermogenin is an alternative to ATP synthesis (and thus electron flow only produces heat) and allows the maintenance of body temperature in newborns.
The electron transport chain is located in the inner mitochondrial membrane and comprises some 80 proteins organized in four enzymatic complexes (I-IV). Complex V generates ATP but has no electron transfer activity. In addition to these 5 complexes, there are also two electron shuttle molecules; Coenzyme Q (also known as ubiquinone, CoQ) and Cytochrome c (Cytc). These two molecules shuttle electrons between the large complexes in the chain.
How many ATPs are generated by this process? Theoretically, for each glucose molecule, 32 ATPs can be produced. As electrons drop from NADH to oxygen in the chain, the number of protons pumped out and returning through ATP synthase can produce 2.5 ATPs per electron pair. For each pair donated by FADH2, only 1.5 ATPs can be formed. Twelve pairs of electrons are removed from each glucose molecule;
10 by NAD+ = 25 ATPs
2 by FADH2 = 3 ATPs.
Making a total of 28 ATPs. However, 2 ATPs are formed during the Krebs' cycle and 2 ATPs formed during glycolysis for each glucose molecule therefore making a total ATP yield of 32 ATPs. In reality, the energy from the respiratory chain is used for other processes (such as active transport of important ions and molecules) so under conditions of normal respiration, the actual ATP yield probably does not reach 32 ATPs.
The reducing equivalents that fuel the electron transport chain, namely NADH and FADH2, are produced by the Krebs cycle (TCA cycle) and the beta-oxidation of fatty acids. At three steps in the Krebs cycle (isocitrate conversion to oxoglutarate; oxoglutarate conversion to succinyl-CoA; Malate conversion to oxaloacetate), a pair of electrons (2e-) are removed and transferred to NAD+, forming NADH and H+. At a single step, a pair of electrons are removed from succinate, reducing FAD to FADH2. From the beta-oxidation of fatty acids, one step in the process forms NADH and H+ and another step forms FADH2.
Cytoplasmic NADH, generated from glycolysis, has to be oxidized to reform NAD+, essential for glycolysis, otherwise glycolysis would cease to function. There is no carrier that transports NADH directly into the mitochondrial matrix and the inner mitochondrial membrane is impermeable to NADH so the cell uses two shuttle systems to move reducing equivalents into the mitochondrion and regenerate cytosolic NAD+.
The first is the glycerol phosphate shuttle, which uses electrons from cytosolic NADH to produce FADH2 within the inner membrane. These electrons then flow to Coenzyme Q. Complex I is bypassed so only 1.5 ATPs can be formed per NADH via this route. The overall balanced equation, summing all the reactions in this system, is
NADH (cytosol) + H+ (cytosol) + NAD+ (mito.) = NAD+ (cytosol) + NADH (mito.) + H+ (mito.)
The malate-aspartate shuttle uses the oxidation of malate to generate NADH in the mitochondrial matrix. This NADH can then be fed directly to complex I and thus can form 3 ATPs via the respiratory chain. The overall balanced equation is
NADH (cytosol) + H+ (cytosol) + FAD (inner memb.) = NAD+ (cytosol) + FADH2 (inner memb.)
Both of these shuttle systems regenerate cytosolic NAD+.
The entry point for NADH is complex I (NADH dehydrogenase) and the entry point for FADH2 is Coenzyme Q. The input of electrons from fatty acid oxidation via ubiquinone is complicated and not shown in the diagram.
PMID: 2862839, 10647174

Part of: Aerobic respiration and respiratory electron transport
Contains the pathways:
- Complex I biogenesis
- Malate-aspartate shuttle
- Complex IV assembly
- Complex III assembly

Steps in order:

Step 1: HCCS inserts heme into cytochrome c
Reaction: heme b + apo-CYCS → Cytochrome c-Fe2+ (CYCS)
Takes place in: mitochondrial inner membrane
Enzyme or catalyst: HCCS, holocytochrome-c synthase activity (EC 4.4.1.17)
Holocytochrome c-type synthase (HCCS, aka cytochrome c-type heme lyase, CCHL) catalyzes the insertion and covalent binding of heme to apo-cytochrome c (CYCS), an essential electron carrier in mitochondria (Wimplinger et al., 2006; San Francisco et al., 2013).
Where:
  Cytochrome c-Fe2+ (CYCS): with heme-bis-L-cysteine at 15, heme-bis-L-cysteine at 18
PMID: 23150584, 17033964
Next: step 2

Step 2: Electron transfer from reduced cytochrome c to molecular oxygen
Reaction: O2 [mitochondrial matrix] + 4 Cytochrome c-Fe2+ (CYCS) [mitochondrial inner membrane] + 12 H+ [mitochondrial matrix] → 2 H2O [mitochondrial matrix] + 8 H+ [mitochondrial intermembrane space] + 4 Cytochrome c-Fe3+ (CYCS) [mitochondrial inner membrane]
Enzyme or catalyst: Complex IV [mitochondrial inner membrane], cytochrome-c oxidase activity (active unit: COX catalytic core) (EC 7.1.1.9)
Activated by: HIGD1C [mitochondrial inner membrane]
Inhibited by: Cytochrome c oxidase:CO [mitochondrial inner membrane]
Complex IV (COX, cytochrome c oxidase) contains the hemeprotein cytochrome a and a3. It also contains copper atoms which undergo a transition from Cu+ to Cu2+ during the transfer of electrons through the complex to molecular oxygen. A bimetallic center containing a copper atom and a heme-linked iron protein binds oxygen after 4 electrons have been picked up. Water, the final product of oxygen reduction, is then released. Oxygen is the final electron acceptor in the respiratory chain. The overall reaction can be summed as
4Cyt c (red.) + 12H+ (in) + O2 = 4Cyt c (ox.) + 2H2O + 8H+ (out)
Four protons are taken up from the matrix side of the membrane to form the water (scalar protons). Wikstrom (1977) suggests 4 protons are additionally transferred out from the matrix to the intermembrane space.
Carbon monoxide (CO) readily inhibits oxygen consumption by mitochondrial cytochrome oxidase. This inhibition is responsible for much of its toxicity when it is applied externally to the body. However, CO has been implicated in normal cellular signaling, especially in anti-inflammatory effects. The addition of antioxidants or inhibition of complex III of the electron transport chain by antimycin A attenuates the inhibitory effects of CO on lipopolysaccharide (LPS)-induced NLRP3 formation and TNF-alpha secretion, and blocked CO-induced p38 MAPK phosphorylation. These effects may be mediated via inhibition of cytochrome c oxidase and its generation of mitochondrial reactive oxygen species (Alonso et al, 2003; Zuckerbraun et al, 2007; Cooper and Brown, 2008; Jung et al, 2014; Ishigami et al, 2017). In carotid body glomus cells the tissue-specific HIGD1C positively regulates COX electron transfer (Timón-Gómez et al., 2022).
Where:
  Cytochrome c-Fe3+ (CYCS): with heme-bis-L-cysteine at 15, heme-bis-L-cysteine at 18
  Complex IV = complex of COX5A, COX5B:Zn2+, COX7A1,2,2L, COX catalytic core, COX8A,C, COX6A:PE, COX6C(1-75), COX4I1,2, NDUFA4:CL, COX7B, COX7C, COX6B1,2
  COX5B:Zn2+ = complex of COX5B, Zn2+
  COX7A1,2,2L = any of COX7A1, COX7A2, COX7A2L
  COX catalytic core = complex of MT-CO3:PE:CL, MT-CO1:heme a:heme a3:Cu2+:Mg2+:PE:CL, MT-CO2:heme a:CuA:Mg2+
  MT-CO3:PE:CL = complex of CL, PE, MT-CO3 (COX3)
  CL = cardiolipin
  PE = phosphatidylethanolamine zwitterion
  MT-CO1:heme a:heme a3:Cu2+:Mg2+:PE:CL = complex of COX1, Cu2+, heme a3, CL, heme A, PE, Mg2+
  heme a3 = ferriheme a3(1-)
  heme A = ferroheme a(2-)
  MT-CO2:heme a:CuA:Mg2+ = complex of heme A, nascent MT-CO2 (COX2), CuA, Mg2+
  CuA = complex of Cu2+, Cu1+
  Cu1+ = copper(1+)
  COX8A,C = any of COX8A, COX8C
  COX6A:PE = complex of COX6A1,2, PE
  COX6A1,2 = any of COX6A1, COX6A2
  COX4I1,2 = any of COX4I1, COX4I2
  NDUFA4:CL = complex of CL, NDUFA4 (COXFA4)
  COX6B1,2 = any of COX6B1, COX6B2
  Cytochrome c oxidase:CO = complex of CO, Complex IV
  CO = carbon monoxide
PMID: 36255054, 11340051, 16760263, 17298220, 15223, 7979252, 21958598
Next: step 3
Leads on, in another pathway, to: FA anion picks up a proton (in The fatty acid cycling model); UCP1 imports a proton (in Mitochondrial Uncoupling); Enzyme-bound ATP is released (in Formation of ATP by chemiosmotic coupling); AAC1 imports a proton (in Mitochondrial Uncoupling)

Step 3: Electron transfer from ubiquinol to cytochrome c of complex III
Reaction: 2 CoQH2 [mitochondrial inner membrane] + 2 CoQ [mitochondrial inner membrane] + 2 Cytochrome c-Fe3+ (CYCS) [mitochondrial inner membrane] + 2 H+ [mitochondrial matrix] → 2 CoQH2 [mitochondrial inner membrane] + 4 H+ [mitochondrial intermembrane space] + 2 CoQ [mitochondrial inner membrane] + 2 Cytochrome c-Fe2+ (CYCS) [mitochondrial inner membrane]
Enzyme or catalyst: Complex III [mitochondrial inner membrane], quinol-cytochrome-c reductase activity (active unit: Complex III catalytic core) (EC 7.1.1.8)
The protonmotive Q cycle is the mechanism by which complex III transfers electrons from ubiquinol to cytochrome c, linking this process to translocation of protons across the membrane. This cycle is complicated by the fact that both ubiquinol is oxidised and ubiquinone is reduced during this process. Through a complex series of electron transfers, Complex III consumes two molecules of ubiquinol (QH2) and two molecules of oxidized cytochrome c, generates one molecule of ubiquinone (Q) and two molecules of reduced cytochrome c, regenerates one molecule of ubiquinol (QH2), and mediates the translocation of two protons from the mitochondrial matrix to the mitochondrial intermembrane space. The overall reaction can be summed up as
2QH2 + 2cyt c (ox.) + Q + 2H+ (matrix) = 2Q + 2cyt c (red.) + QH2 + 4H+ (intermemb. space)
Where:
  CoQH2 = ubiquinol-10
  CoQ = coenzyme Q10
  Complex III = complex of 2 Complex III monomer
  Complex III monomer = complex of UQCR10, UQCRB, Complex III catalytic core, UQCRC2, UQCR11, UQCRQ, UQCRH, UQCRC1
  Complex III catalytic core = complex of holo-UQCRFS1(79-274), CYC1:heme c, Cytochrome b-heme complex
  holo-UQCRFS1(79-274) = complex of UQCRFS1(79-274), 2Fe-2S
  CYC1:heme c = complex of CYC1, heme c
  heme c = ferroheme c(2-)
  Cytochrome b-heme complex = complex of 2 heme b, MT-CYB (CYTB)
PMID: 239860, 186667
Next: step 2, step 4, step 6, step 5
Leads on, in another pathway, to: FA anion picks up a proton (in The fatty acid cycling model); UCP1 imports a proton (in Mitochondrial Uncoupling); Enzyme-bound ATP is released (in Formation of ATP by chemiosmotic coupling); AAC1 imports a proton (in Mitochondrial Uncoupling)

Step 4: NADH enters the respiratory chain at Complex I
Reaction: NADH [mitochondrial matrix] + CoQ [mitochondrial inner membrane] + 5 H+ [mitochondrial matrix] → CoQH2 [mitochondrial inner membrane] + NAD [mitochondrial matrix] + 4 H+ [mitochondrial intermembrane space]
Enzyme or catalyst: Complex I [mitochondrial inner membrane], NADH dehydrogenase (ubiquinone) activity (active unit: NDUFV2:4Fe-4S) (EC 7.1.1.2)
Activated by: COQ10A,B [mitochondrial inner membrane]
Complex I (NADH:ubiquinone oxidoreductase or NADH dehydrogenase) utilizes NADH formed from glycolysis and the TCA cycle to pump protons out of the mitochondrial matrix. It is the largest enzyme complex in the electron transport chain, containing 45 subunits. Seven subunits (ND1-6, ND4L) are encoded by mitochondrial DNA (Loeffen et al [1998]), the remainder are encoded in the nucleus. The enzyme has a FMN prosthetic group and 8 Iron-Sulfur (Fe-S) clusters. The electrons from NADH oxidation pass through the flavin (FMN) and Fe-S clusters to ubiquinone (CoQ). This electron transfer is coupled with the translocation of protons from the mitochondrial matrix to the intermembrane space. For each electron transferred, 2 protons can be pumped out of the matrix. As there are 2 electrons transferred, 4 protons can be pumped out.
Complex I is made up of 3 sub-complexes - Iron-Sulfur protein fraction (IP), Flavoprotein fraction (FP) and the Hydrophobic protein fraction (HP), probably arranged in an L-shaped structure with the IP and FP fractions protruding into the mitochondrial matrix and the HP arm lying within the inner mitochondrial membrane. The overall reaction can be summed as below:
NADH + Ubiquinone + 5H+ (mito. matrix) = NAD+ + Ubiquinol + 4H+ (intermemb. space)
The electrons from complex I are transferred to ubiquinone (Coenzyme Q, CoQ), a small mobile carrier of electrons located within the inner membrane. Ubiquinone is reduced to ubiquinol (QH2) during this process.
Mitochondrial coenzyme Q-binding protein COQ10 homologs A and B (COQ10A and B) are thought to be required for correct coenzyme CoQ in the respiratory chain. Their function in humans is unknown but the yeast model suggests functions in facilitating de novo CoQ biosynthesis and in delivering it to one or more complexes of the respiratory electron transport chain (Barros et al. 2005, Allan et al. 2013).
Where:
  Complex I = complex of FlavoProtein fraction, 815kDa complex (-MCIA, NDUFAF3,4,5,6,7,TIMMDC1), NDUFS5
  FlavoProtein fraction = complex of NDUFA12, NDUFV2:4Fe-4S, NDUFS1:2x4Fe-4S, NDUFV1:4Fe-4S:FMN, NDUFS6, NDUFV3, NDUFS4
  NDUFV2:4Fe-4S = complex of NDUFV2, 4Fe-4S
  NDUFS1:2x4Fe-4S = complex of NDUFS1, 2 4Fe-4S
  NDUFV1:4Fe-4S:FMN = complex of FMN, 4Fe-4S, NDUFV1
  815kDa complex (-MCIA, NDUFAF3,4,5,6,7,TIMMDC1) = complex of MT-ND4, 550kDa complex (-MCIA, NDUFAF3,4,5,6,7,TIMMDC1), MT-ND5
  550kDa complex (-MCIA, NDUFAF3,4,5,6,7,TIMMDC1) = complex of 370 kDa subcomplex (-MCIA complex), 315kDa subcomplex (-NDUFAF3,4,5,6,7,TIMMDC1)
  370 kDa subcomplex (-MCIA complex) = complex of NDUFB6, MT-ND6, COA1:MT-ND2, TMEM186:MT-ND3
  COA1:MT-ND2 = complex of COA1, MT-ND2
  TMEM186:MT-ND3 = complex of MT-ND3, TMEM186
  315kDa subcomplex (-NDUFAF3,4,5,6,7,TIMMDC1) = complex of MT-ND1, HP subcomplex:Intermediate 1
  HP subcomplex:Intermediate 1 = complex of Intermediate 1 (-NDUFAF3,4,7, TIMMDC1), HP subcomplex
  Intermediate 1 (-NDUFAF3,4,7, TIMMDC1) = complex of NDUFA9:FAD, NDUFS7:4Fe-4S, NDUFS2:4Fe-4S, NDUFS8:2x4Fe-4S, NDUFS3
  NDUFA9:FAD = complex of NDUFA9, FAD
  NDUFS7:4Fe-4S = complex of NDUFS7, 4Fe-4S
  NDUFS2:4Fe-4S = complex of NDUFS2, 4Fe-4S
  NDUFS8:2x4Fe-4S = complex of NDUFS8, 2 4Fe-4S
  HP subcomplex = complex of NDUFB5, NDUFB2, NDUFB3, NDUFA13, NDUFAB1 {O-phosphopantetheine-L-serine at 112}, NDUFA2, NDUFA8, NDUFA5, NDUFB10, NDUFC2, NDUFB9, NDUFB7, NDUFB11, NDUFB4, NDUFC1, NDUFA10:FAD, NDUFA1, NDUFA6, NDUFA7, NDUFB8, NDUFA11, NDUFA3, NDUFB1
  NDUFA10:FAD = complex of NDUFA10, FAD
  COQ10A,B = any of COQ10A, COQ10B
PMID: 14741580, 15250827, 9878551, 16230336, 12231006, 12837546, 23270816, 11695836
Follows, from another pathway: (S)-3-Hydroxyhexadecanoyl-CoA+NAD => 3-Oxopalmitoyl-CoA+NADH+H (in Beta oxidation of palmitoyl-CoA to myristoyl-CoA); (S)-3-Hydroxytetradecanoyl-CoA+NAD => 3-Oxotetradecanoyl-CoA+NADH+H (in Beta oxidation of myristoyl-CoA to lauroyl-CoA); (S)-3-Hydroxydodecanoyl-CoA+NAD => 3-Oxododecanoyl-CoA+NADH+H (in Beta oxidation of lauroyl-CoA to decanoyl-CoA-CoA); (S)-Hydroxydecanoyl-CoA+NAD => 3-Oxodecanoyl-CoA+NADH+H (in Beta oxidation of decanoyl-CoA to octanoyl-CoA-CoA); (S)-Hydroxyoctanoyl-CoA+NAD => 3-Oxooctanoyl-CoA+NADH+H (in Beta oxidation of octanoyl-CoA to hexanoyl-CoA); (S)-Hydroxyhexanoyl-CoA+NAD => 3-Oxohexanoyl-CoA+NADH+H (in Beta oxidation of hexanoyl-CoA to butanoyl-CoA); (S)-Hydroxybutanoyl-CoA+NAD => Acetoacetyl-CoA+NADH+H (in Beta oxidation of butanoyl-CoA to acetyl-CoA); Removal of six carbons from Linoleoyl-CoA to form cis,cis-3,6- Dodecadienoyl-CoA (in mitochondrial fatty acid beta-oxidation of unsaturated fatty acids); Removal of 2 Carbon atoms from trans,cis-Lauro-2,6-dienoyl-CoA to form 4-cis-decenoyl-CoA (in mitochondrial fatty acid beta-oxidation of unsaturated fatty acids); IDH3 complex decarboxylates isocitrate (in Citric acid cycle (TCA cycle)); NNT dimer transfers proton from NADPH to NAD+ (in Citric acid cycle (TCA cycle)); OGDH dimer decarboxylates 2-OG (in Succinyl-CoA Biosynthesis); MDH2 dimer dehydrogenates MAL (in Citric acid cycle (TCA cycle))
Next: step 3
Leads on, in another pathway, to: FA anion picks up a proton (in The fatty acid cycling model); UCP1 imports a proton (in Mitochondrial Uncoupling); Enzyme-bound ATP is released (in Formation of ATP by chemiosmotic coupling); AAC1 imports a proton (in Mitochondrial Uncoupling)

Step 5: Succinate + Q10 => Fumarate + Q10H2
Reaction: CoQ [mitochondrial inner membrane] + SUCCA [mitochondrial matrix] → CoQH2 [mitochondrial inner membrane] + FUMA [mitochondrial matrix]
Enzyme or catalyst: SDH complex [mitochondrial inner membrane], succinate dehydrogenase (quinone) activity (EC 1.3.5.1)
Inhibited by: itaconate [mitochondrial matrix] | TRAP1 [mitochondrial matrix]
This event is deduced on the basis of bovine experimental data.
Complex II (succinate dehydrogenase) transfers electrons from the TCA cycle to ubiquinone. The 6th step in the TCA cycle is where succinate is dehydrogenated to fumarate with subsequent reduction of FAD to FADH2. FADH2 provides the electrons for the transport chain. Succinate dehydrogenase belongs to subclass 1 of the SQR family (succinate:quinone reductase) (classified by Hagerhall, C and Hederstedt, L [1996]).
It consists of 4 subunits (referred to as A, B, C and D), all nuclear-encoded and is located on the matrix side of the inner mitochondrial membrane. Subunits A and B are hydrophilic whereas subunits C and D are integral proteins of the inner membrane. SQRs usually contain 3 Fe-S clusters bound by the B subunit. Succinate dehydrogenase contains one [2Fe-2S] cluster, one [4Fe-4S] cluster and one [3Fe-4S] cluster. Additionally, the A subunit has a covalently-bound FAD group. Reduced complex II has this FAD converted to FADH2. The electrons from complex II are transferred to ubiquinone (also called Q, Coenzyme Q or CoQ), a small mobile carrier of electrons located within the inner membrane. Ubiquinone is reduced to ubiquinol during this process.
The mitochondrial heat shock protein 75 kDa (TRAP1) inhibits Complex II of the respiratory chain which elicits respiratory downregulation, leading to a pseudohypoxic state. This state is caused by succinate-dependent HIF1-alpha stabilisation which, in turn, can promote tumorigenesis (Sciacovelli et al. 2013, Yoshida et al. 2013, Guzzo et al. 2014).
Where:
  SUCCA = succinate(2-)
  FUMA = fumarate(2-)
  SDH complex = complex of SDHB:2Fe-2S:3Fe-4S:4Fe-4S, FAD-SDHA, SDHC:SDHD:heme b
  SDHB:2Fe-2S:3Fe-4S:4Fe-4S = complex of 3Fe-4S, 4Fe-4S, 2Fe-2S, SDHB
  FAD-SDHA: with 1'-(8alpha-FAD)-L-histidine at 99
  SDHC:SDHD:heme b = complex of HBUT, SDHD, heme b, SDHC
  HBUT = 4-hydroxybutyrate
PMID: 25564869, 23747254, 23564345, 8682198
Follows, from another pathway: ALDH5A1 dehydrogenates SUCCSA to SUCCA (in Degradation of GABA); SUCLG1/A2 cleaves succinyl-CoA (in Citric acid cycle (TCA cycle)); SUCLG1/G2 cleaves succinyl-CoA (in Citric acid cycle (TCA cycle)); SDHA:SDHB binds to SDHC:SDHD (in Maturation of TCA enzymes and regulation of TCA cycle)
Next: step 3

Step 6: Transfer of electrons from ETF to ubiquinone by ETF-QO
Reaction: CoQ [mitochondrial inner membrane] + ETF:FADH2 [mitochondrial matrix] → CoQH2 [mitochondrial inner membrane] + ETF:FAD [mitochondrial matrix] + H+ [mitochondrial matrix]
Enzyme or catalyst: ETFDH [mitochondrial inner membrane], electron-transferring-flavoprotein dehydrogenase activity (EC 1.5.5.1)
ETF-ubiquinone oxidoreductase (ETFDH), catalyses the re-oxidation of reduced ETF, with ubiquinone (CoQ) as the electron acceptor being reduced to ubiquinol (QH2) (Estornell et al. 1992, MacLennan et al. 1997).
Where:
  ETF:FADH2 = complex of ETFA(1-?), AMP, FADH2, ETFB
  ETF:FAD = complex of ETFA(1-?), AMP, FAD, ETFB
PMID: 4288886, 1327877
Next: step 7, step 3

Step 7: Reducing equivalents from beta-oxidation of fatty acids transfer to ETF
Reaction: ETF:FAD + FADH2 → FAD + ETF:FADH2
Takes place in: mitochondrial matrix
Enzyme or catalyst: ETF:FAD, electron transfer activity
Electron transfer flavoprotein (ETF) is a 63kDa heterodimer composed of alpha and beta subunits and binds one FAD and one AMP per dimer. ETF resides on the matrix face of the mitochondrial inner membrane. Reducing equivalents from the beta-oxidation of fatty acyl CoAs are transferred to ETF, reducing the ETF-bound FAD to FADH2 (Wood 1999).
PMID: 10327278
Follows, from another pathway: palmitoyl-CoA+FAD => trans-Hexadec-2-enoyl-CoA+FADH2 (in Beta oxidation of palmitoyl-CoA to myristoyl-CoA); myristoyl-CoA+FAD => trans-tetradec-2-enoyl-CoA+FADH2 (in Beta oxidation of myristoyl-CoA to lauroyl-CoA); lauroyl-CoA+FAD => 2-trans-Dodecenoyl-CoA+FADH2 (in Beta oxidation of lauroyl-CoA to decanoyl-CoA-CoA); Decanoyl-CoA+FAD => trans-Dec-2-enoyl-CoA+FADH2 (in Beta oxidation of decanoyl-CoA to octanoyl-CoA-CoA); Octanoyl-CoA+FAD => trans-Oct-2-enoyl-CoA+FADH2 (in Beta oxidation of octanoyl-CoA to hexanoyl-CoA); Hexanoyl-CoA+FAD => trans-Hex-2-enoyl-CoA+FADH2 (in Beta oxidation of hexanoyl-CoA to butanoyl-CoA); Butanoyl-CoA+FAD => Crotonoyl-CoA+FADH2 (in Beta oxidation of butanoyl-CoA to acetyl-CoA)
Next: step 6

Genes (sub-pathways included) (163): ACAD9, BCS1L, CMC1, COA1, COA3, COA5, COQ10A, COQ10B, COX1, COX11, COX14, COX15, COX16, COX17, COX18, COX19, COX2, COX20, COX3, COX4I1, COX4I2, COX5A, COX5B, COX6A1, COX6A2, COX6B1, COX6B2, COX6C, COX7A1, COX7A2, COX7A2L, COX7B, COX7C, COX8A, COX8C, COXFA4, CYC1, CYCS, CYTB, DMAC1, DMAC2, ECSIT, ETFA, ETFB, ETFDH, FOXRED1, FXN, GOT1, GOT2, HCCS, HIGD1A, HIGD1C, HIGD2A, HSCB, HSPA9, ISCU, LETM1, LYRM2, LYRM4, LYRM7, MDH1, MDH2, MT-CO1, MT-CO2, MT-CYB, MT-ND4, ND1, ND2, ND3, ND4, ND5, ND6, NDUFA1, NDUFA10, NDUFA11, NDUFA12, NDUFA13, NDUFA2, NDUFA3, NDUFA5, NDUFA6, NDUFA7, NDUFA8, NDUFA9, NDUFAB1, NDUFAF1, NDUFAF2, NDUFAF3, NDUFAF4, NDUFAF5, NDUFAF6, NDUFAF7, NDUFAF8, NDUFB1, NDUFB10, NDUFB11, NDUFB2, NDUFB3, NDUFB4, NDUFB5, NDUFB6, NDUFB7, NDUFB8, NDUFB9, NDUFC1, NDUFC2, NDUFS1, NDUFS2, NDUFS3, NDUFS4, NDUFS5, NDUFS6, NDUFS7, NDUFS8, NDUFV1, NDUFV2, NDUFV3, NFS1, NUBPL, OXA1L, PET100, PET117, PNKD, PYURF, RAB5IF, SCO1, SCO2, SDHA, SDHB, SDHC, SDHD, SFXN4, SLC25A11, SLC25A12, SLC25A13, SLC25A18, SLC25A22, SMIM20, SURF1, TACO1, TIMM21, TIMMDC1, TMEM126A, TMEM126B, TMEM177, TMEM186, TMEM223, TRAP1, TTC19, UQCC1, UQCC2, UQCC3, UQCC5, UQCC6, UQCR10, UQCR11, UQCRB, UQCRC1, UQCRC2, UQCRFS1, UQCRH, UQCRHL, UQCRQ